Organism: Homo sapiens
Source: CSPA celltype, cell type

Members (254):
1. ABCA7, ABCC1, ADAM10, ADCY6, ADCY9, ADGRE2, ADGRE5, ALCAM, AMIGO1, ANO6, ANO9, ANPEP, APOH, AQP1, ATP1B3, ATRN, BSG, BST2, BTLA, BTN2A1, C1orf159, CACNA2D2, CADM1, CCR4, CCR7, CCT4, CD101, CD109, CD2, CD200, CD200R1, CD226, CD27, CD28, CD36, CD37, CD38, CD3D, CD4, CD40, CD40LG, CD44, CD47, CD48, CD5, CD53, CD55, CD58, CD59, CD6
2. CD63, CD7, CD70, CD82, CD84, CD96, CDSN, CEACAM1, CEACAM8, CEMIP2, CGN, CLDND1, CLEC12A, CLEC1B, CLEC2D, CLPTM1, CLU, CNNM4, COL6A3, CP, CR1, CR2, CTSD, CXCR3, CXCR5, CYBB, CYTH1, DPP4, ECE1, EMB, EMC1, EMILIN1, EMP3, ENTPD1, EPHA1, ERAP2, F2R, F5, FAM234A, FAP, FAS, FCGR1A, FN1, GAA, GAPDH, GBA1, GGT1, GLG1, GP5, GPR132
3. GPR155, GPR174, GPR65, HLA-DPA1, HLA-DPB1, HLA-DRA, HLA-F, HP, HSPA8, HYOU1, ICAM1, ICAM2, ICAM3, ICOSLG, IFNAR1, IFNAR2, IFNGR1, IGF1R, IGHA1, IGHG2, IGHG4, IGSF8, IL17RA, IL18R1, IL1RAP, IL2RG, IL6ST, IL7R, ITGA1, ITGA2, ITGA2B, ITGA3, ITGA4, ITGA5, ITGA6, ITGAE, ITGAL, ITGAM, ITGAV, ITGAX, ITGB1, ITGB2, ITGB7, KCNA3, KLRG1, LAIR1, LAMP1, LAMP2, LGALS3BP, LNPEP
4. LRRC8C, LTB4R, LY75, LY9, M6PR, MMRN1, MPIG6B, MPZL1, MPZL2, NCAM1, NCSTN, NECTIN1, NEO1, NLGN4X, NPC1, NPTN, NRCAM, NT5E, NUP210, P2RX1, P2RX7, P2RY10, P2RY11, P2RY8, PACC1, PDE4B, PECAM1, PFN1, PI16, PIEZO1, PLXNA1, PLXNC1, PRNP, PROM1, PTAFR, PTGDR2, PTGER2, PTK7, PTPRC, PTPRJ, RNF149, SEL1L, SELL, SELP, SELPLG, SEMA4D, SERINC1, SIGLEC5, SIRPA, SIRPB1
5. SIRPG, SLAMF1, SLAMF6, SLC12A6, SLC1A4, SLC1A5, SLC22A4, SLC26A2, SLC29A1, SLC2A1, SLC38A1, SLC39A14, SLC3A2, SLC43A1, SLC43A3, SLC44A2, SLC4A7, SLC5A3, SLC7A1, SLITRK3, SORL1, SORT1, SPPL2B, SSR2, STIM1, SUN2, SUSD1, SYPL1, TAGLN2, TBXA2R, TGFB1, THBS1, TIGIT, TIMP1, TM9SF3, TMED9, TMEM30A, TMEM94, TMIGD2, TNFRSF25, TNFRSF8, TPI1, TRAC, TRAP1, TRBC1, TRBV12-3, TRBV7-9, TRPC6, TSPAN14, VIPR1
6. VNN2, VSTM1, VWF, YBX1

Category: CD4pCD25n_Tcells